Equation: 5-taurinomethyluridine(34) in tRNA + S-sulfanyl-L-cysteinyl-[protein] + AH2 + ATP = 5-taurinomethyl-2-thiouridine(34) in tRNA + L-cysteinyl-[protein] + A + AMP + diphosphate + H(+)
Left side:
- 5-taurinomethyluridine(34) in tRNA: GENERIC:11732; reactive part 5-taurinomethyluridine 5'-phosphate residue (CHEBI:87172, position 34)
- S-sulfanyl-L-cysteinyl-[protein]: GENERIC:11726; reactive part S-sulfanyl-L-cysteine residue (CHEBI:61963)
- AH2 [hydrogen donor]: CHEBI:17499; formula H2R, charge 0; SMILES [H]*[H]
- ATP [ATP(4−)]: CHEBI:30616; formula C10H12N5O13P3, charge -4; SMILES Nc1ncnc2c1ncn2[C@@H]1O[C@H](COP(=O)([O-])OP(=O)([O-])OP(=O)([O-])[O-])[C@@H](O)[C@H]1O
Right side:
- 5-taurinomethyl-2-thiouridine(34) in tRNA: GENERIC:11733; reactive part 5-taurinomethyl-2-thiouridine 5'-phosphate residue (CHEBI:87171, position 34)
- L-cysteinyl-[protein]: GENERIC:10131; reactive part L-cysteine residue (CHEBI:29950)
- A [hydrogen acceptor]: CHEBI:13193; formula R, charge 0; SMILES *
- AMP [adenosine 5'-monophosphate(2−)]: CHEBI:456215; formula C10H12N5O7P, charge -2; SMILES Nc1ncnc2c1ncn2[C@@H]1O[C@H](COP(=O)([O-])[O-])[C@@H](O)[C@H]1O
- diphosphate [diphosphate(3−)]: CHEBI:33019; formula HO7P2, charge -3; SMILES O=P([O-])([O-])OP(=O)([O-])O
- H(+) [hydron]: CHEBI:15378; formula H, charge 1; SMILES [H+]
Reaction SMILES (left to right): *O[C@H]1[C@@H](O)[C@H](N2C=C(C[NH2+]CCS(=O)(=O)[O-])C(=O)NC2=O)O[C@@H]1COP(*)(=O)[O-].*N[C@@H](CSS)C(*)=O.[H]*[H].NC1=NC=NC2=C1N=CN2[C@@H]1O[C@H](COP(=O)([O-])OP(=O)([O-])OP(=O)([O-])[O-])[C@@H](O)[C@H]1O>>*O[C@H]1[C@@H](O)[C@H](N2C=C(C[NH2+]CCS(=O)(=O)[O-])C(=O)NC2=S)O[C@@H]1COP(*)(=O)[O-].*N[C@@H](CS)C(*)=O.*.NC1=NC=NC2=C1N=CN2[C@@H]1O[C@H](COP(=O)([O-])[O-])[C@@H](O)[C@H]1O.O=P([O-])([O-])OP(=O)([O-])O.[H+]
Status: approved, chemically balanced.

Enzymes curated in Swiss-Prot (6 proteins, 6 organisms):
- Danio rerio (Zebrafish) (Brachydanio rerio): trmu (Q503J2; by similarity)
- Gallus gallus (Chicken): TRMU (Q5ZKW0; by similarity)
- Homo sapiens (Human): TRMU (O75648; physiological direction left-to-right; curator inference; PMID:15509579)
- Mus musculus (Mouse): Trmu (Q9DAT5; by similarity)
- Pongo abelii (Sumatran orangutan) (Pongo pygmaeus abelii): TRMU (Q5RB73; by similarity)
- Rattus norvegicus (Rat): Trmu (B1WC37; by similarity)

Literature: PMID:17706197, PMID:15509579

Enzyme classification: EC 2.8.1.14, tRNA-5-taurinomethyluridine 2-sulfurtransferase
Gene Ontology function: GO:0061708 tRNA-5-taurinomethyluridine 2-sulfurtransferase activity
Cross-references: MetaCyc RXN-16821
Rhea entry RHEA:47040.
